Fhdc1: innate immunity interactions
Curated in InnateDB. Organism: Mus musculus.

- Fhdc1 interacts with Tal1 (physical association; Fhdc1 dna). chromatin immunoprecipitation assay, hematopoietic progenitor cell, hematopoietic cell line, PMID 19346495